# AVP-V2R-PKA signaling pathway
KEGG network element N00915, Homo sapiens
Type: Reference

Definition:
AVP -> AVPR2 -> GNAS -> ADCY3/6/9 -> cAMP -> PKA -> AQP2

Steps:
1. AVP activates AVPR2.
2. AVPR2 activates GNAS.
3. GNAS activates ADCY3/6/9 (ADCY3, ADCY6, ADCY9).
4. ADCY3/6/9 leads to cAMP (3', 5'-Cyclic AMP).
5. cAMP activates PKA (PRKACA+PRKACB+PRKACG).
6. PKA activates AQP2.

Metabolites:
- 3',5'-Cyclic AMP (C00575)

Genes:
- AVP; arginine vasopressin (GeneID 551)
- AVPR2; arginine vasopressin receptor 2 (GeneID 554)
- GNAS; GNAS complex locus (GeneID 2778)
- ADCY3; adenylate cyclase 3 (GeneID 109)
- ADCY6; adenylate cyclase 6 (GeneID 112)
- ADCY9; adenylate cyclase 9 (GeneID 115)
- PRKACA; protein kinase cAMP-activated catalytic subunit alpha (GeneID 5566)
- PRKACB; protein kinase cAMP-activated catalytic subunit beta (GeneID 5567)
- PRKACG; protein kinase cAMP-activated catalytic subunit gamma (GeneID 5568)
- AQP2; aquaporin 2 (GeneID 359)

Network maps:
- Hormone/cytokine signaling (nt06325)

Pathways:
- Vasopressin-regulated water reabsorption (hsa04962)

References:
- Boone M and Deen PM. Physiology and pathophysiology of the vasopressin-regulated renal water reabsorption. Pflugers Arch 456:1005-24 (2008) doi:10.1007/s00424-008-0498-1
- Takata K et al. Localization and trafficking of aquaporin 2 in the kidney. Histochem Cell Biol 130:197-209 (2008) doi:10.1007/s00418-008-0457-0
- Nielsen S et al. Physiology and pathophysiology of renal aquaporins. J Am Soc Nephrol 10:647-63 (1999)
